Relations of Homo sapiens RN7SL292P in Comparative Toxicogenomics Database, through Pathway Commons

RN7SL292P is affected by testosterone [PMID 33359661].